Organism: Thermoanaerobacter sp. (strain X514)

Sub-pathway: L-glutamate 5-semialdehyde from L-glutamate
Step 1 of 2: Glutamate 5-kinase, gene proB (Teth514_1519), UniProt B0K0T1, EC 2.7.2.11
  L-glutamate + ATP = L-glutamyl 5-phosphate + ADP [RHEA:14877]
  Location: Cytoplasm
  Function: Catalyzes the transfer of a phosphate group to glutamate to form L-glutamate 5-phosphate.
  Evidence for the pathway: by sequence model
Step 2 of 2: Gamma-glutamyl phosphate reductase, gene proA (Teth514_1520), UniProt B0K0T2, EC 1.2.1.41
  L-glutamate 5-semialdehyde + phosphate + NADP(+) = L-glutamyl 5-phosphate + NADPH + H(+) [RHEA:19541]
  Location: Cytoplasm
  Evidence for the pathway: by sequence model

Pathway: L-proline biosynthesis (amino-acid biosynthesis) in Thermoanaerobacter sp. (strain X514).
